MEAF6 (MYST/Esa1-associated factor 6)
Signalling relations curated in SPIKE. Organism: Homo sapiens.

- Interacts with: CCDC85B (Y2H) [PMID 16189514]; PLEKHF2 (Y2H) [PMID 19060904]; FXR2 (Y2H) [PMID 16189514]